Plcl1 (MGI:MGI:3036262)
Organism: Mus musculus
Type: Gene Ontology causal activity model

Annotated activities:
- Plcl1 has GABA receptor binding [author statement supported by traceable reference: PMID 15464766]
- Plcl1 acts causally upstream of or within obsolete positive regulation of receptor binding (occurs in brain) [genetic interaction: PMID 16754670]
- Plcl1 acts causally upstream of or within gamma-aminobutyric acid signaling pathway (occurs in hippocampal neuron) [genetic interaction: PMID 16754670]
- Plcl1 acts causally upstream of or within regulation of synaptic transmission, GABAergic (occurs in hippocampal neuron) [genetic interaction: PMID 16754670]
- Plcl1 acts causally upstream of or within regulation of synaptic transmission, GABAergic [mutant phenotype: PMID 15464766]